FGFR1
Organism: Homo sapiens
Protein name: Fibroblast growth factor receptor 1

Receptors in cell-cell communication lists:
1. NRP1 (Neuropilin-1): listed by ConnectomeDB2025, ICELLNET v2; Growth factor: FGF family; inferred from the human pair; PMID 15695515
2. FGF1 (Fibroblast growth factor 1): listed by HPMR (via LIANA); most lists have ligand and receptor the other way round
3. KL (Klotho): listed by Cellinker (via LIANA); most lists have ligand and receptor the other way round
4. NCAM1 (Neural cell adhesion molecule 1): listed by Baccin 2019 (via LIANA); most lists have ligand and receptor the other way round
5. SDC4 (Syndecan-4): listed by Cellinker (via LIANA)